Lentinan
Mus musculus, Comparative Toxicogenomics Database, MeSH D007912

Lentinan results in decreased expression of:
- Cyp1a1, Cyp1a2 (PMID 15630237)

Lentinan results in increased activity of:
- Rela (PMID 15630237)

Lentinan results in increased expression of:
- Tnf (PMID 15630237)

Interactions in context:
- Lentinan inhibits the reaction [Lipopolysaccharides results in increased phosphorylation of MAPK1 protein] (PMID 22102286)
- Lentinan inhibits the reaction [Lipopolysaccharides results in increased phosphorylation of MAPK3 protein] (PMID 22102286)
- Lentinan inhibits the reaction [Lipopolysaccharides results in increased expression of NOS2 mRNA] (PMID 22102286)
- Lentinan inhibits the reaction [Lipopolysaccharides results in increased expression of NOS2 protein] (PMID 22102286)
- Lentinan promotes the reaction [Lipopolysaccharides results in increased localization of RELA protein] (PMID 22102286)
- Lentinan inhibits the reaction [Lipopolysaccharides results in increased expression of TNF mRNA] (PMID 22102286)
- Lentinan inhibits the reaction [Lipopolysaccharides results in increased expression of TNF protein] (PMID 22102286)
